2,3,5-Trimethacarb
KEGG compound C18957

Properties
  Formula: C11H15NO2
  Exact mass: 193.1103
  Mol weight: 193.24

Cross-references
  CAS: 2655-15-4
  PubChem: 124489629
  ChEBI: 38893
